Organism: Homo sapiens

Subunits:
Actin, cytoplasmic 1 (ACTB, UniProt P60709). Actins are highly conserved proteins that are involved in various types of cell motility and are ubiquitously expressed in all eukaryotic cells.
Emerin (EMD, UniProt P50402). Stabilizes and promotes the formation of a nuclear actin cortical network. Stimulates actin polymerization in vitro by binding and stabilizing the pointed end of growing filaments. Inhibits beta-catenin activity by preventing its accumulation in the nucleus. Acts by influencing the nuclear accumulation of beta-catenin through a CRM1-dependent export pathway. Links centrosomes to the nuclear envelope via a microtubule association. EMD and BAF are cooperative cofactors of HIV-1 infection. Association of EMD with the viral DNA requires the presence of BAF and viral integrase. The association of viral DNA with chromatin requires the presence of BAF and EMD. Required for proper localization of non-farnesylated prelamin-A/C.
N-myc-interactor (NMI, UniProt Q13287). May be involved in augmenting coactivator protein recruitment to a group of sequence-specific transcription factors. Augments cytokine-mediated STAT transcription. Enhances CBP/p300 coactivator protein recruitment to STAT1 and STAT5.

Enzyme or complex: Emerin-actin-NMI complex